PDLIM5
Organism: Homo sapiens
Identifier: Q96HC4
Protein name: PDZ and LIM domain protein 5

Regulation collected from pathway and interaction resources:
- PRKCB (Protein kinase C beta type) acts on PDLIM5 [HPRD, Lit-BM-17, PhosphoPoint, SPIKE; PMID 8940095, 16713569]
- PRKCE (Protein kinase C epsilon type) acts on PDLIM5 [HPRD, PhosphoPoint, SPIKE; PMID 8940095, 16713569]
- PRKCG (Protein kinase C gamma type) acts on PDLIM5 [HPRD, PhosphoPoint, SPIKE; PMID 8940095, 16713569]
- Signalling regulators without a cited paper, each activates PDLIM5: MAPK6, PDPK1 [PhosphoNetworks, Wang]
- hsa-miR-133a-3p targets the mRNA of PDLIM5 [miRTarBase; PMID 23968734]
- hsa-miR-155-5p targets the mRNA of PDLIM5 [miRTarBase; PMID 20584899]
- Binding partners, no direction known: ACTN1 [HPRD, SPIKE; PMID 10833443, 16713569]; CACNA1B [HPRD, SPIKE; PMID 12665800, 16713569]; GFI1B [HPRD, SPIKE; PMID 16713569]; ID2 [DIP, IntAct; PMID 16549780]; TRIM39 [HPRD, SPIKE; PMID 16189514, 16713569]

Intercellular roles and location: intracellular
NetPath pathways: Thymic stromal lymphopoietin (TSLP)